Arylamine N-acetyltransferase 2 (gene NAT2, UniProt A4Z7J7, HMDBP09141, locus 8p22)

Organism: Homo sapiens
Type: enzyme
General function: Involved in acetyltransferase activity
Domains: Acetyltransf_2 (PF00797)

Reactions:
Acetyl-CoA+an arylamine = Coenzyme A+an N-acetylarylamine (experimental data)
Paraxanthine = 5-Acetylamino-6-formylamino-3-methyluracil (experimental data; R07940)
reaction R08036 (experimental data)
reaction R08248 (experimental data)
reaction R08250 (experimental data)

Associated metabolites:
Aniline; 3-Aminosalicylic acid

Gene Ontology:
Function: catalytic activity; transferase activity; transferase activity, transferring acyl groups; transferase activity, transferring acyl groups other than amino-acyl groups; acyltransferase activity; acetyltransferase activity
Process: metabolic process